6 reactions in ModelSEED biochemistry, ordered through shared intermediates.

1. rxn00055 | S-adenosyl-L-methionine:S-adenosyl-L-methionine 3-amino-3-carboxypropyltransferase | 3 S-Adenosyl-L-methionine <=> 4 H+ + 3 5-Methylthioadenosine + Nicotianamine | EC 2.5.1.43
2. rxn00126 | ATP:L-methionine S-adenosyltransferase | H2O + ATP + L-Methionine => Phosphate + PPi + S-Adenosyl-L-methionine | EC 2.5.1.6
3. rxn04939 | 2'-deoxymugineic acid:NAD+ 3''-oxidoreductase | NADH + H+ + 3''-Deamino-3''-oxonicotianamine => NAD + 2'-Deoxymugineic acid | EC 1.1.1.285; dG'0 -6.4 +/- 0.3 kcal/mol (eQuilibrator)
4. rxn16884 | 2'-deoxymugineic acid:NAD(P)+ 3''-oxidoreductase | 2'-Deoxymugineic acid + NAD-P-OR-NOP <=> H+ + 3''-Deamino-3''-oxonicotianamine + NADH-P-OR-NOP | EC 1.1.1.285
5. rxn04940 | 2'-deoxymugineic acid:NADP+ 3''-oxidoreductase | NADPH + H+ + 3''-Deamino-3''-oxonicotianamine => NADP + 2'-Deoxymugineic acid | EC 1.1.1.285; dG'0 -6.4 +/- 0.3 kcal/mol (eQuilibrator)
6. rxn05037 | nicotianamine:2-oxoglutarate aminotransferase; nicotianamine transaminase | L-Glutamate + 3''-Deamino-3''-oxonicotianamine => 2-Oxoglutarate + Nicotianamine | EC 2.6.1.80; dG'0 1.9 +/- 0.5 kcal/mol (eQuilibrator)

Name of this MetaCyc pathway: 2'-deoxymugineic acid phytosiderophore biosynthesis
Classes: Siderophore Biosynthesis; Secondary Metabolite Biosynthesis
Contains: L-nicotianamine biosynthesis; S-adenosyl-L-methionine biosynthesis